Reaction: Premithramycin A1 [side 1] + H(+) [side 2] + ADP [side 2] + phosphate [side 2] = Premithramycin A1 [side 2] + ATP [side 2] + H2O [side 2]
Mass and charge balanced. Transport between compartments.
Compounds:
- Premithramycin A1 (MNXM1370636; seedM:cpd09137), C27H27O12, charge -1, SMILES CO[C@@H]1C(=O)C(C(C)=O)=C([O-])[C@@]2(O[C@H]3C[C@@H](O)[C@H](O)[C@@H](C)O3)C(=O)C3=C(C=C4C=C(O)C=C(O)C4=C3O)C[C@@H]12
- H(+) (MNXM1; mnx:PROTON), H, charge 1, SMILES [H+]
- ADP (MNXM40333; chebi:456216), C10H12N5O10P2, charge -3, SMILES NC1=NC=NC2=C1N=CN2[C@@H]1O[C@H](COP(=O)([O-])OP(=O)([O-])[O-])[C@@H](O)[C@H]1O
- phosphate (MNXM9; chebi:43474), HO4P, charge -2, SMILES [H]OP(=O)([O-])[O-]
- ATP (MNXM3; chebi:30616), C10H12N5O13P3, charge -4, SMILES NC1=NC=NC2=C1N=CN2[C@@H]1O[C@H](COP(=O)([O-])OP(=O)([O-])OP(=O)([O-])[O-])[C@@H](O)[C@H]1O
- H2O (WATER; mnx:WATER), H2O, charge 0, SMILES [H]O[H]

The same reaction in each source database:
- ModelSEED: H2O [inside] + ATP [inside] + Premithramycin A1 [inside] = ADP [inside] + Phosphate [inside] + H+ [inside] + Premithramycin A1 [outside]

Names: xenobiotic-transporting ATPase; 3.6.3.44-RXN.ce.metaexp.CPD-13966_CPD-13966; ATP phosphohydrolase (steroid-exporting); ATP phosphohydrolase (xenobiotic-exporting); MDR protein; P-glycoprotein; PDR protein; multidrug-resistance protein; pleiotropic-drug-resistance protein; steroid-transporting ATPase
EC numbers: 3.6.3.44 (Transferred entry: 7.6.2.2)
Source identifiers: ModelSEED rxn18788
MetaNetX MNXR175090
